Coenzyme F0 biosynthesis in Halobacterium salinarum (strain ATCC 29341 / DSM 671 / R1)

Class: Cofactor biosynthesis

Member: 7,8-didemethyl-8-hydroxy-5-deazariboflavin synthase, gene cofG (OE_3722F), UniProt B0R6P8, EC 4.3.1.32
  5-amino-5-(4-hydroxybenzyl)-6-(D-ribitylimino)-5,6-dihydrouracil + S-adenosyl-L-methionine = 7,8-didemethyl-8-hydroxy-5-deazariboflavin + 5'-deoxyadenosine + L-methionine + NH4(+) + H(+) [RHEA:55204]
  Cofactors: [4Fe-4S] cluster
  Evidence for the pathway: by sequence model
